iECS88_1305: Benzoate degradation
Organism: Escherichia coli S88
1 reaction and 1 gene.

1. 3-oxoadipyl-CoA thiolase, EC 2.3.1.16, 2.3.1.174
   CoA + 3-Oxoadipyl-CoA → Acetyl-CoA + Succinyl-CoA  (cytosol)
   Genes: yqeF
   Rhea 19482, 19483; KEGG R00829; MetaNetX MNXR94967